Type: synthetic organic

Targets:
1. mGlu5 receptor [GRM5] (allosteric modulator, negative; pIC50 7.9-8.2; human; PMID 21849627)
2. mGlu5 receptor [Grm5] (allosteric modulator, negative; pKi 8.0; mouse; PMID 21849627)
3. mGlu5 receptor [Grm5] (allosteric modulator, negative; pKi 7.9; rat; PMID 21849627)
4. mGlu5 receptor [GRM5] (allosteric modulator, negative; pKi 7.7-7.8; human; PMID 21849627, 25565255)

Ligand: CTEP